EC 1.14.19.50: noroxomaritidine synthase (BRENDA)
Reaction: 4'-O-methylnorbelladine + [reduced NADPH-hemoprotein reductase] + O2 = (4aS,10bR)-noroxomaritidine + [oxidized NADPH-hemoprotein reductase] + 2 H2O
Class: Oxidoreductases > Acting on paired donors, with incorporation or reduction of molecular oxygen > With oxidation of a pair of donors resulting in the reduction of O2 to two molecules of water
Synonyms: CYP96T1
MetaCyc pathways: Amaryllidacea alkaloids biosynthesis

Protein:
- Cyp96T1 (A0A140IL90); Narcissus aff. pseudonarcissus MK-2014 [Kilgore 2016]

Substrates and products:
- the enzyme catalyzes a C-C phenol-coupling reaction with para-para regiospecificity. No substrates: norbelladine, N-methylnorbelladine, 3'-O-methylnorbelladine, 3',4'-O-dimethylnorbelladine; Narcissus aff. pseudonarcissus MK-2014 [Kilgore 2016]
- (R)-coclaurine + [reduced NADPH-hemoprotein reductase] + O2 -> ? + [oxidized NADPH-hemoprotein reductase] + 2 H2O; Narcissus aff. pseudonarcissus MK-2014 [Kilgore 2016]
- (S)-coclaurine + [reduced NADPH-hemoprotein reductase] + O2 -> ? + [oxidized NADPH-hemoprotein reductase] + 2 H2O; Narcissus aff. pseudonarcissus MK-2014 [Kilgore 2016]
- 4'-O-methyl-N-methylnorbelladine + [reduced NADPH-hemoprotein reductase] + O2 -> ? + [oxidized NADPH-hemoprotein reductase] + 2 H2O; Narcissus aff. pseudonarcissus MK-2014 [Kilgore 2016]
- 4'-O-methylnorbelladine + [reduced NADPH-hemoprotein reductase] + O2 -> (4aR,10bS)-noroxomaritidine + [oxidized NADPH-hemoprotein reductase] + 2 H2O (product: formation of the para-ortho' phenol coupled product, N-demethylnarwedine, at less than 1% of the total product); Narcissus aff. pseudonarcissus MK-2014 [Kilgore 2016]
- 4'-O-methylnorbelladine + [reduced NADPH-hemoprotein reductase] + O2 -> (4aS,10bR)-noroxomaritidine + [oxidized NADPH-hemoprotein reductase] + 2 H2O (product: formation of the para-ortho' phenol coupled product, N-demethylnarwedine, at less than 1% of the total product); Narcissus aff. pseudonarcissus MK-2014 [Kilgore 2016]

Inhibitors (-):
- 4'-O-methyl-N-methylnorbelladine (substrate inhibition); Narcissus aff. pseudonarcissus MK-2014 [Kilgore 2016]
- 4'-O-methylnorbelladine (substrate inhibition); Narcissus aff. pseudonarcissus MK-2014 [Kilgore 2016]

Ki:
- 0.064 mM for 4'-O-methylnorbelladine (pH 8.0, 30°C); Narcissus aff. pseudonarcissus MK-2014 [Kilgore 2016]
- 0.174 mM for 4'-O-methyl-N-methylnorbelladine (pH 8.0, 30°C); Narcissus aff. pseudonarcissus MK-2014 [Kilgore 2016]

KM:
- 0.00113 mM for 4'-O-methylnorbelladine (pH 8.0, 30°C); Narcissus aff. pseudonarcissus MK-2014 [Kilgore 2016]
- 0.00328 mM for 4'-O-methyl-N-methylnorbelladine (pH 8.0, 30°C); Narcissus aff. pseudonarcissus MK-2014 [Kilgore 2016]
- 0.637 mM for (S)-Coclaurine (pH 8.0, 30°C); Narcissus aff. pseudonarcissus MK-2014 [Kilgore 2016]
- 0.659 mM for (R)-coclaurine (pH 8.0, 30°C); Narcissus aff. pseudonarcissus MK-2014 [Kilgore 2016]

kcat:
- 0.022 s-1 for (S)-Coclaurine (pH 8.0, 30°C); Narcissus aff. pseudonarcissus MK-2014 [Kilgore 2016]
- 0.035 s-1 for (R)-coclaurine (pH 8.0, 30°C); Narcissus aff. pseudonarcissus MK-2014 [Kilgore 2016]
- 0.041 s-1 for 4'-O-methyl-N-methylnorbelladine (pH 8.0, 30°C); Narcissus aff. pseudonarcissus MK-2014 [Kilgore 2016]
- 0.25 s-1 for 4'-O-methylnorbelladine (pH 8.0, 30°C); Narcissus aff. pseudonarcissus MK-2014 [Kilgore 2016]

kcat/KM:
- 0.035 mM-1 s-1 for (S)-Coclaurine (pH 8.0, 30°C); Narcissus aff. pseudonarcissus MK-2014 [Kilgore 2016]
- 0.053 mM-1 s-1 for (R)-coclaurine (pH 8.0, 30°C); Narcissus aff. pseudonarcissus MK-2014 [Kilgore 2016]
- 12.37 mM-1 s-1 for 4'-O-methyl-N-methylnorbelladine (pH 8.0, 30°C); Narcissus aff. pseudonarcissus MK-2014 [Kilgore 2016]
- 216.7 mM-1 s-1 for 4'-O-methylnorbelladine (pH 8.0, 30°C); Narcissus aff. pseudonarcissus MK-2014 [Kilgore 2016]

Function:
- physiological function (CYP96T1 catalyzes the first major branch in Amaryllidaceae alkaloid biosynthesis); Narcissus aff. pseudonarcissus MK-2014 [Kilgore 2016]

Names used:
- CYP96T1; Narcissus aff. pseudonarcissus MK-2014 [Kilgore 2016]

References:
[Kilgore 2016] Kilgore, M.B.; Augustin, M.M.; May, G.D.; Crow, J.A.; Kutchan, T.M. CYP96T1 of Narcissus sp. aff. pseudonarcissus catalyzes formation of the para-para' C-C phenol couple in the Amaryllidaceae alkaloids (2016), Front. Plant Sci., 7, 225.